Isosorbide Dinitrate
Didelphidae, Comparative Toxicogenomics Database, MeSH D007548

Isosorbide Dinitrate results in decreased activity of protein:
- NT5E (PMID 8617729)
